MNXR182142: NarA

Reaction: nitrite (MNXM107) + 2-demethylmenaquinone-8 (MNXM2178) + H2O (WATER) = 2-demethylmenaquinol-8 (MNXM558) + nitrate (MNXM732398)
Mass and charge balanced.
EC numbers: 1.7.5.1 (nitrate reductase (quinone))

The same reaction in each source database:
- ModelSEED rxn37045 (NarA; NarGHI; NarZ; RXN-11236.c.metaexp.CPD-12115_DEMETHYLMENAQUINONE; dissimilatory nitrate reductase; nitrate reductase (quinone); nitrate reductase A; nitrate reductase Z; nitrite:quinone oxidoreductase; quinol-nitrate oxidoreductase; quinol/nitrate oxidoreductase; quinol:nitrate oxidoreductase): H+ + Nitrate + 2-Demethylmenaquinol 8 = H2O + Nitrite + 2-Demethylmenaquinone 8
